A pathway in Canis familiaris.

Steps of the pathway (the order is not curated; it follows the arrows of the diagram):
1. Ca²⁺ leads to Ca²⁺ (with CACNA1B, CACNA1D)
2. Epinephrine leads to Adrenergic Receptor
3. Na⁺ leads to G alpha i/o/z (with CHRM4, CHRM2)
4. G alpha i/o/z leads to (KCNJ3, KCNJ5)
5. G alpha i/o/z leads to ANXA6
6. Acetylcholine leads to M1 Muscarinic Receptor
7. ADRA1D leads to GNAQ (inhibited by arrestin/GRK)
8. ADRA1D leads to G
9. ADRB3 leads to GNAS (inhibited by arrestin/GRK)
10. GNAS leads to Adenylyl Cyclases
11. GNAS leads to G bg
12. Adenylyl Cyclases leads to cAMP (also taking part, side not shown in the drawing: ATP)
13. cAMP leads to Protein Kinase A
14. Protein Kinase A inhibits IP3 Receptors
15. K⁺ leads to K⁺ (with (KCNJ3, KCNJ5))
16. PLCB3 leads to PIP2
17. PIP2 leads to IP3
18. PIP2 leads to DAG
19. IP3 leads to (CASQ1, CASQ2, CALR) (stimulated by (ITPR2, ITPR1, ITPR3))
20. IP3 leads to IP4
21. IP3 leads to IP3 Receptors (dashed line)
22. (CASQ1, CASQ2, CALR) leads to Ca²⁺ (stimulated by (ITPR2, ITPR1, ITPR3))
23. IP4 leads to IP3 Receptors
24. K⁺ leads to K⁺ (with KCNB1)
25. (CASQ1, CALR, Ca²⁺) <-> Ca²⁺ (also taking part, side not shown in the drawing: (CASQ1, CASQ2, CALR))
26. Ca²⁺ stimulates (RYR2, RYR1, RYR3)
27. (RYR2, RYR1, RYR3) leads to Ca²⁺
28. FKBP1A (LOC608169) leads to FKBP12 (promoted by Protein Kinase A)
29. Na⁺ leads to Na⁺ (promoted by Na+/K+ ATPase (ATP1A4, ATP1B1, FXYD2, ATP1B2, ATP1B3))
30. PLN + ATP leads to PLN {P} + ADP (promoted by CaM kinase, Protein Kinase A)
31. Na⁺ leads to Na⁺ (promoted by (SLC8A1, SLC8A3))
32. Ca²⁺ + ATP leads to Ca²⁺ + (Pi, ADP) (with (ATP2A3, ATP2A2))
33. Ca²⁺ + ATP leads to Ca²⁺ + (Pi, ADP) (promoted by (ATP2B1, ATP2B3, ATP2B2))
34. Ca²⁺ <-> Ca²⁺ (with Connexin)
35. Ca²⁺ leads to Ca²⁺
36. Ca²⁺ leads to Ca²⁺ (stimulated by (CACNB1, CACNB3))
37. Ca²⁺ leads to Ca²⁺ (promoted by (SLC8A1, SLC8A3))
38. K⁺ leads to K⁺ (promoted by Na+/K+ ATPase (ATP1A4, ATP1B1, FXYD2, ATP1B2, ATP1B3))
39. Membrane Depolarization leads to (CACNB1, CACNB3)

Also drawn, without a connecting line: beta Arrestin (ARRB2, ARRB1); PLN {P}; GNAI1; GNAI2; GNAI3; GNAO1; GNAZ; GJA1; GJA8; GJB1; GJA3; GJD2; GJB2; GJA4; GJA9; GJB3; GJA5; GJA12; GJB4; GJC1; GJB5; GJB6

Gene products (148): CACNB1, CALM1, CAMK2G, RYR2, RGS6, ADCY4, GNG2, ADCY1, CAMK2A, PRKCB, CACNA1E, GNG13, RGS1, ATP2B1, PRKACA, GNAI2, ATP2A3, ATP2B3, GJA5, PLCB3, ADRA1A, GNB4, PLN, RGS20, GJA9, CALM2, PRKACB, RYR1, CAMK4, ADCY5, PKIB, ARRB2, RGS10, ADRA1D, ADRB1, RGS14, CACNA1S, CHRM4, CHRM2, CACNA1C, GJC1, KCNB1, ADCY2, GJA1, ITPR2, PRKAR1B, CACNA1D, CAMK2D, GNB3, CACNA1A, KCNJ3, RGS5, YWHAB, GNB5, KCNJ5, YWHAZ, YWHAH, GJA3, ITPR1, ATP2B2, GJB3, GJB4, SFN, PRKD1, GNG12, GNAQ, GNG11, PRKCD, GNG7, GJB6, GNAI3, PRKCE, RGS18, RGS7, GRK5, GNG8, PKIA, RYR3, ITPR3, ADCY8, CHRM1, RGS19, ADRA1B, CALM3, LOC608169, GJB1, GJA8, RGS17, CASQ1, ADCY3, YWHAE, ANXA6, GNA11, GNG5, ADCY9, RGS16, SLC8A1, YWHAQ, ADCY7, GNAZ, ADRB3, GJB5, CALR, RGS11, GNGT1, PRKCZ, PRKAR1A, GNB2, PKIG, RGS4, PRKCH, PRKAR2B, PRKCQ, GNG3, PRKCA, GNB1, CASQ2, GNAO1, SLC8A3, ATP2A2, RGS2, ARRB1, GNAS, GJB2, CACNA1B, GNAI1, CHRM3, RGS9, CHRM5, CAMK2B, GJA4, GNG4, YWHAG, CAMK1, CACNB3, PRKCG, ADCY6, GRK4, PRKAR2A, ADRB2, RGS3, GJD2, GRK6, ATP1A4, ATP1B1, FXYD2, ATP1B2, ATP1B3

Small molecules: ATP (CAS 1927-31-7), Epinephrine (HMDB0000068), Na⁺ (HMDB0000588), Acetylcholine (CAS 51-84-3), Pi (HMDB0001429), IP4 (CHEBI:16783), DAG, IP3 (Chemspider 388562), ADP (CAS 58-64-0), K⁺ (HMDB0000586), Ca²⁺ (HMDB0000464), cAMP (PubChem-compound 6076), PIP2 (HMDB0010032), ADP (HMDB0001341)

Pathway name: Calcium regulation in cardiac cells
Organism: Canis familiaris. WikiPathways WP1159.
This pathway was inferred from Homo sapiens pathway WP536 (r95108)] with a 94.0% conversion rate.
Classified as: calcium/calcium-mediated signaling pathway; cardiovascular system disease; cardiac muscle cell

Calcium is a common signaling mechanism, as once it enters the cytoplasm it exerts allosteric regulatory affects on many enzymes and proteins. Calcium can act in signal transduction after influx resulting from activation of ion channels or as a second messenger caused by indirect signal transduction pathways such as G protein-coupled receptors. Movement of calcium ions from the extracellular compartment to the intracellular compartment alters membrane depolarisation. This is seen in the heart, during the plateau phase of ventricular contraction. In this example, calcium acts to maintain depolarisation of the heart.

Source: Wikipedia

Diagram labels: L-Type Ca2+ Channel; beta gamma; Repolarization; Sarcoplasmic Reticulum; Cytosol; IP3 Receptors; Na+/Ca2+ Exchanger; Dihydropyridine-Sensitive; G alpha i/o/z; Gap Junctions (Connexins)
Notes on components:
- ADCY4: There is no SwissProt entry for a full-length sequence in mouse. This EST is from the Affymetrix Murine6500 chip.
- ADCY5: There is no SwissProt entry for a full-length sequence in mouse. This EST is from the Affymetrix Murine6500 chip.
- DAG: DAG = aspartate-alanine-glycine
- ADCY2: There is no SwissProt entry for a full-length sequence in mouse. This EST is from the Affymetrix Murine6500 chip.
- YWHAZ: PMID: 9861170 PMID: 1317796
- PRKCE: This EST is listed on the Affymetrix Murine6500 chip. The SwissProt entry name is KPCE MOUSE.
References:
- Marks AR (2003) Calcium and the heart: a question of life and death. J Clin Invest. PMID 12618512